# Fatty acid desaturase type 1
Organism: Homo sapiens
Source: UniProt family, family

Members (9):
DEGS1, DEGS2, FADS1, FADS2, FADS2B, FADS3, FADS6, SCD, SCD5